# NrdR - Pseudomonadaceae

Organism: Pseudomonadaceae
Source: RegPrecise 3
Regulator type: Transcription factor
Regulation mode: repressor
Genomes: Azotobacter vinelandii AvOP (3 genes); Pseudomonas putida KT2440 (3 genes); Pseudomonas aeruginosa PAO1 (7 genes); Pseudomonas fluorescens Pf-5 (3 genes); Pseudomonas syringae pv. tomato str. DC3000 (3 genes); Pseudomonas stutzeri A1501 (6 genes); Pseudomonas entomophila L48 (3 genes); Pseudomonas mendocina ymp (2 genes)
Most common sites: CCACTATATATAGCGG, CCGCATTATCTTGTAT, CCCCTACATATAGGGA, CCACTAGATGTTGTGG, CCACTATATATAGCGC, ACACCATATGATGTGC

Regulated gene orthologs, most conserved first:
- nrdA (Ribonucleotide reductase of class Ia (aerobic), alpha subunit (EC 1.17.4.1)): 8 of 8 genomes (Avin_33290, PP1179, PA1156, PFL_4476, PSPTO1671, PST_1637, PSEEN1337, Pmen_3151)
- topA (DNA topoisomerase I (EC 5.99.1.2)): 8 of 8 genomes (Avin_14470, PP2139, PA3011, PFL_1942, PSPTO3514, PST_1729, PSEEN3725, Pmen_1583)
- nrdB (Ribonucleotide reductase of class Ia (aerobic), beta subunit (EC 1.17.4.1)): 7 of 8 genomes (Avin_33300, PP1177, PA1155, PFL_4524, PSPTO1661, PST_1636, PSEEN1335)
- nrdD (Ribonucleotide reductase of class III (anaerobic), large subunit (EC 1.17.4.2)): 2 of 8 genomes (PA1920, PST_3509)
- nrdG (Ribonucleotide reductase of class III (anaerobic), activating protein (EC 1.97.1.4)): 2 of 8 genomes (PA1919, PST_3507)
- nrdJb (Ribonucleotide reductase of class II (coenzyme B12-dependent) (EC 1.17.4.1)): 1 of 8 genomes (PA5497)
- nrdJa (Ribonucleotide reductase of class II (coenzyme B12-dependent), alpha subunit (EC 1.17.4.1)): 1 of 8 genomes (PA5496)

Biological process: Deoxyribonucleotide biosynthesis
Effector: Deoxyribonucleotides
Regulator family: NrdR
